Organism: Cytophaga hutchinsonii (strain ATCC 33406 / DSM 1761 / CIP 103989 / NBRC 15051 / NCIMB 9469 / D465)

Sub-pathway: CMP-3-deoxy-D-manno-octulosonate from 3-deoxy-D-manno-octulosonate and CTP
Step 1 of 1: 3-deoxy-manno-octulosonate cytidylyltransferase, gene kdsB (CHU_2845), UniProt Q11R71, EC 2.7.7.38
  3-deoxy-alpha-D-manno-oct-2-ulosonate + CTP = CMP-3-deoxy-beta-D-manno-octulosonate + diphosphate [RHEA:23448]
  Location: Cytoplasm
  Function: Activates KDO (a required 8-carbon sugar) for incorporation into bacterial lipopolysaccharide in Gram-negative bacteria.
  Evidence for the pathway: by sequence model

Pathway: CMP-3-deoxy-D-manno-octulosonate biosynthesis (nucleotide-sugar biosynthesis) in Cytophaga hutchinsonii (strain ATCC 33406 / DSM 1761 / CIP 103989 / NBRC 15051 / NCIMB 9469 / D465).
